Automatic matches of the figure's words to Homo sapiens gene names (unchecked): ATG13, MTOR, AMBRA1, ATG12

Caption: Autophagy pathway: Molecular features. Several proteins in the cytoplasm interact to regulate autophagy. The different steps of the process are modulated by MAPKs (Mitogen-Activated Protein Kinases), such as ERK (Extracellular Signal-Related Kinase) 1/2 and JNK (c-Jun N-terminal Kinase), which mainly act on the key negative regulator of autophagy mTOR (mammalian Target OF Rapamycin). mTOR is also controlled directly by PI3K/AKT (PhosphatidylInositol 3-Kinase/Protein Kinase B) and p53/AMPK (AMP-Activated Protein Kinase) signaling pathways. Moreover, DAPK (Death-Associated Protein Kinase) is implicated in the autophagic cascade, which starts with the formation of ULK (Unc-51-Like Kinase) complex, which is composed of FAK (Focal Adhesion Kinase)-family Interacting Protein of 200 kDa (FIP200), ULK and ATG13. In turn, ULK complex phosphorylates AMBRA1 (Activating Molecule in Beclin-1-Regulated Autophagy), leading to the activation of a complex that includes P-AMBRA1, Beclin-1, VPS (Vacuolar Protein Sorting) 15 and 34. The final steps are characterized by the assembly of ATG complexes made by ATG factors and autophagosome proteins. PE: Phosphatidyl Ethanolamine; LC3II: lipidated form of Microtubule-Associated Protein Light Chain 3.
Paper: Autophagy and Cancer. Francesca Aredia, et al. Cells. 2012 Sep;1(3):520-534. PMC3901115, F2
Pathway figure: Autophagy pathway: Molecular features
